asperlicin C,NADPH:oxygen oxidoreductase
KEGG reaction R11157

Equation:
Asperlicin C + NADPH + H+ + Oxygen <=> Asperlicin E + NADP+ + H2O

Compounds:
H2O (C00001, H2O)
NADPH (C00005, C21H30N7O17P3)
NADP+ (C00006, C21H29N7O17P3)
Oxygen (C00007, O2)
H+ (C00080, H)
Asperlicin C (C21147, C25H18N4O2)
Asperlicin E (C21148, C25H18N4O3)

Substrate-product pairs:
NADPH / NADP+ (RC00001)
Asperlicin C / Asperlicin E (RC03376)

Enzymes:
asperlicin C monooxygenase (EC 1.14.13.216)

Comment:
NADH (see R11156)

Cross-references:
RHEA: 49059
